LEMD3: innate immunity interactions
Curated in InnateDB. Organism: Homo sapiens.

SMAD2 interacts with LEMD3 (physical association). tandem affinity purification, keratinocyte, keratinocyte cell line, PMID 18729074; affinity chromatography technology, PMID 18729074
SMAD3 interacts with LEMD3 (physical association). tandem affinity purification, keratinocyte, keratinocyte cell line, PMID 18729074; affinity chromatography technology, PMID 18729074